EC 4.2.99.25: unsaturated pyranuronate lyase

Reaction catalysed:
- 4-deoxy-L-erythro-hex-4-enopyranuronate = (4S,5S)-4,5-dihydroxy-2,6-dioxohexanoate
- 4-deoxy-L-threo-hex-4-enopyranuronate = 5-dehydro-4-deoxy-D-glucuronate
Comments:
- The enzyme, found in bacteria and archaea, is involved in the degradation of polysaccharides such as alginate and pectin.
- The enzyme catalyzes a pyranose ring-opening reaction followed by enol-keto tautomerization.
Class: Lyases (EC 4.-.-.-) > Carbon-oxygen lyases (EC 4.2.-.-) > Other carbon-oxygen lyases (EC 4.2.99.-)
Rhea reactions: 4-deoxy-L-erythro-hex-4-enopyranuronate = (4S,5S)-4,5-dihydroxy-2,6-dioxohexanoate (RHEA:76571); 4-deoxy-L-threo-hex-4-enopyranuronate = 5-dehydro-4-deoxy-D-glucuronate (RHEA:76575)
